Candidate Homo sapiens genes, from OCR of the figure and alias matching: RELA, RELB, NFKB2, REL, IRF3, NFKB1, MAVS

Caption: Virus infection activates the RIG-I/MAVS pathway. Viral RNA binds to the C-terminal regulatory domain (RD) of RIG-I and induces a conformational change and dimerization. The central helicase domain is required for this process. The CARD domain of the RIG-I dimer then binds unanchored lysine-63 (K63) polyubiquitin chains and activates MAVS on the mitochondria membrane through the MAVS CARD domain. This interaction triggers a conformational switch of MAVS (changed color and shape of MAVS CARD in the diagram), which leads to the formation of MAVS aggregates on the mitochondrial membrane. MAVS aggregates are composed of MAVS polymers and potently activate downstream signaling cascade. Critical transcription factors IRF3 and NFκB are subsequently activated to induce the expression of interferon and other antiviral genes. MAVS aggregates behave like prions: they are partially resistant to detergent extraction and proteinase digestion and can efficiently self-propagate. The CARD domain of MAVS directly mediates the self-aggregation, and the transmembrane domain (TM) greatly facilitates MAVS aggregate formation on the mitochondria in vivo (left). Functional prion-like MAVS polymers can also form by self-aggregation in vitro in the absence of the TM domain (right). MAVS polymers formed in vitro can potently induce endogenous MAVS to form functional aggregates on the mitochondria from uninfected cells. This property closely resembles that of infectious prions.
Paper: A Prion-like Trigger of Antiviral Signaling. Junqiang Ye, et al. Cell. ;146(3):348-350. PMC4272580, F1
Pathway figure: A Prion-like Trigger of Antiviral Signaling
